7,8-dihydroneopterin triphosphate biosynthesis in Geotalea uraniireducens (strain Rf4) (Geobacter uraniireducens)

Class: Cofactor biosynthesis

Sub-pathway: 7,8-dihydroneopterin triphosphate from GTP
Step 1 of 1: GTP cyclohydrolase FolE2, gene folE2 (Gura_4045), UniProt A5G8S1, EC 3.5.4.16
  GTP + H2O = 7,8-dihydroneopterin 3'-triphosphate + formate + H(+) [RHEA:17473]
  Function: Converts GTP to 7,8-dihydroneopterin triphosphate.
  Evidence for the pathway: by sequence model
